# Vasculature, leaf

Organism: Arabidopsis thaliana
Source: GreenCells
Tissue: leaf

Published markers (15):
- BZIP9 (basic leucine zipper 9): BZIP9; https://doi.org/10.1016/j.devcel.2021.03.014
- TRN2 (Tetraspanin family protein): TET1; https://doi.org/10.1093/plphys/kiab490
- VND7 (vascular related NAC-domain protein 7): VND7; https://doi.org/10.1016/j.devcel.2021.03.014
- HCA2 (Dof-type zinc finger DNA-binding family protein): DOF5.6; https://doi.org/10.1126/sciadv.abg8466
- SWEET11 (Nodulin MtN3 family protein): SWEET11; https://doi.org/10.1016/j.devcel.2021.03.014
- CUE1 (Glucose-6-phosphate/phosphate translocator-like protein): ARAPPT; https://doi.org/10.1093/plphys/kiab490
- CYS1 (cystatin-1): ATCYS1; https://doi.org/10.1093/plphys/kiab490
- HB-8 (homeobox-leucine zipper protein ATHB-8): ATHB-8; https://doi.org/10.1093/plphys/kiab490
- DOF2 (DOF zinc finger protein 2): DOF2; https://doi.org/10.1016/j.devcel.2021.03.014
- TMO6 (TARGET OF MONOPTEROS 6): TMO6; https://doi.org/10.1016/j.devcel.2021.03.014
- AT5G57130 (Clp amino terminal domain-containing protein): SMXL5; https://doi.org/10.1016/j.devcel.2021.03.014
- BHLH32 (basic helix-loop-helix 32): TMO5; https://doi.org/10.1016/j.devcel.2021.03.014
- AGL15 (AGAMOUS-like 15): AGL15; https://doi.org/10.1016/j.devcel.2021.03.014
- APL (Homeodomain-like superfamily protein): APL; https://doi.org/10.1126/sciadv.abg8466
- SULTR2;1 (slufate transporter 2;1): AST68; https://doi.org/10.1093/plphys/kiab490
